Pathway: XMP biosynthesis via salvage pathway
Organism: Gluconobacter oxydans (strain 621H) (Gluconobacter suboxydans)

Class: Purine metabolism

Sub-pathway: XMP from xanthine
Step 1 of 1: Xanthine-guanine phosphoribosyltransferase, gene gpt (GOX0174), UniProt Q5FUI1, EC 2.4.2.-, 2.4.2.22
  guanine + 5-phospho-alpha-D-ribose 1-diphosphate => GMP + diphosphate [RHEA:25424]
  xanthine + 5-phospho-alpha-D-ribose 1-diphosphate => XMP + diphosphate [RHEA:10800]
  hypoxanthine + 5-phospho-alpha-D-ribose 1-diphosphate => IMP + diphosphate [RHEA:17973]
  Cofactors: Mg(2+)
  Location: Cell inner membrane; Peripheral membrane protein
  Function: Purine salvage pathway enzyme that catalyzes the transfer of the ribosyl-5-phosphate group from 5-phospho-alpha-D-ribose 1-diphosphate (PRPP) to the N9 position of the 6-oxopurines guanine and xanthine to form the corresponding ribonucleotides GMP (guanosine 5'-monophosphate) and XMP (xanthosine 5'-monophosphate), with the release of PPi. To a lesser extent, also acts on hypoxanthine.
  Evidence for the pathway: by sequence model
